Ximelagatran Action (PW122448)

Organism: Homo sapiens
Category: Drug Action

Summary
Ximelagatran is a prodrug that is converted to melagatran. This drug is a direct thrombin inhibitor that binds directly to the active site of thrombin, preventing coagulation and formation of blood clots due to the inactivation of the enzyme that catalyzes activation of coagulation factors V, XIII and fibrinogen. Ximelagatran is the first direct thrombin inhibitor that could be taken orally, and was thought to be a replacement for warfarin, due to not having as many dietary restrictions involved. However, it was withdrawn from testing and distribution following evidence of liver damage. After oral administration, ximelagatran is absorbed and converted to melagatran through an unknown series of reactions. From there, melagatran directly binds to thrombin, preventing its use as an enzyme. This prevents catalyzation of factor V to factor Va, which would form the prothrombinase complex and create more thrombin. It also prevents the catalysis fibrinogen or factor I to fibrin, which then polymerizes to form the blood clot. The lack of useable thrombin also prevents the catalysis of factor XIII to factor XIIIa, which is necessary to crosslink the polymerized fibrin to form a water insoluble clot.

Proteins
Coagulation factor V (F5, P12259); Coagulation factor XIII A chain (F13A1, P00488); Coagulation factor XIII B chain (F13B, P05160); Fibrinogen alpha chain (FGA, P02671); Fibrinogen beta chain (FGB, P02675); Fibrinogen gamma chain (FGG, P02679)

Compounds and other labels in the diagram
Activation; Calcium; Melagatran; Ximelagatran

References
PMID 12871538, PMID 15339877, PMID 14585938, PMID 17516699, PMID 17636192